Formate hydrogenlyase subunit 2 (hycB, b2724, UniProt P0AAK1); also called FHL subunit 2, Hydrogenase-3 component B

Organism: Escherichia coli K-12 MG1655
General function: Involved in electron carrier activity
Specific function: Probable electron transfer protein for hydrogenase 3

Metabolites
Carbon dioxide; Formic acid; Hydrogen (gas); Hydrogen ion; Ubiquinol-8; Ubiquinone-8

Gene Ontology
Function: binding; electron carrier activity; iron-sulfur cluster binding; metal cluster binding

References
PMID 9278503, PMID 2187144, PMID 16738553